Pathway: malonyl-CoA biosynthesis
Organism: Escherichia coli O6:K15:H31 (strain 536 / UPEC)

Class: Lipid metabolism

Sub-pathway: malonyl-CoA from acetyl-CoA
Step 1 of 1: Acetyl-coenzyme A carboxylase carboxyl transferase subunit alpha, gene accA (ECP_0193), UniProt Q0TLE8, EC 2.1.3.15
  N(6)-carboxybiotinyl-L-lysyl-[protein] + acetyl-CoA = N(6)-biotinyl-L-lysyl-[protein] + malonyl-CoA [RHEA:54728]
  Location: Cytoplasm
  Function: Component of the acetyl coenzyme A carboxylase (ACC) complex. First, biotin carboxylase catalyzes the carboxylation of biotin on its carrier protein (BCCP) and then the CO(2) group is transferred by the carboxyltransferase to acetyl-CoA to form malonyl-CoA.
  Evidence for the pathway: by sequence model
Step 1 of 1: Acetyl-coenzyme A carboxylase carboxyl transferase subunit beta, gene accD (ECP_2355), UniProt Q0TFD0, EC 2.1.3.15
  N(6)-carboxybiotinyl-L-lysyl-[protein] + acetyl-CoA = N(6)-biotinyl-L-lysyl-[protein] + malonyl-CoA [RHEA:54728]
  Cofactors: Zn(2+)
  Location: Cytoplasm
  Evidence for the pathway: by sequence model
